# TUBB8
Organism: Homo sapiens
Identifier: Q3ZCM7
Protein name: Tubulin beta-8 chain

Regulation collected from pathway and interaction resources:
MAP3K1 (Mitogen-activated protein kinase kinase kinase 1) acts on TUBB8 [PhosphoPoint, SPIKE; PMID 14743216]
Small molecules without a cited paper, each acts on TUBB8: 10629256, 11354606, 13342, 138911098, 148124, 249332, 36314, 5311, 5311497, 5978, 6445540, 9854073 [CancerDrugsDB]

Intercellular roles and location: ecm, intracellular, receptor